# 23S rRNA 5-hydroxycytidine C2501 synthase
KEGG ortholog K24847
Symbol: rlhA

## Functional classification
  KEGG Orthology (KO) > Brite Hierarchies > Protein families: metabolism > Peptidases and inhibitors
  Peptidases and inhibitors > Peptidases of unknown catalytic type > Family U32

## Genes in model organisms
  Escherichia coli K-12 MG1655: rlhA

## Cross-references
  COG: COG0826

## References
  Kimura S et al. Biogenesis and iron-dependency of ribosomal RNA hydroxylation. Nucleic Acids Res 45:12974-12986 (2017) PMID:29069499
